Kinetic measurements of one enzymatic reaction
Methanothermobacter thermautotrophicus: acetate---CoA ligase (EC 6.2.1.1). Source: Characterization of the Acyl Substrate Binding Pocket of Acetyl-CoA Synthetase (PMID 16981708).
  - forward direction
  values for mutant Trp416Gly, pH 7.5, 65.0 °C: Km(Heptanoate) 0.0102 M, kcat(Heptanoate) 7.3 s^-1, kcat/Km(Heptanoate) 720 M^-1 s^-1

Reaction: ATP + Coenzyme A + Heptanoate <-> Diphosphate + AMP + Heptanoyl-CoA (SABIO-RK)
MetaNetX Reaction: MNXR128133
Rhea Reaction: 44090